Pathway figure: Huntington’s disease (HD)
Paper: Thinking Outside the Box (and Arrow): Current Themes in Striatal Dysfunction in Movement Disorders. Joshua L. Plotkin, et al. Neuroscientist. 2019 Aug;25(4):359-379. PMC6529282, F3
Automatic matches of the figure's words to Homo sapiens gene names (unchecked): DRD1, DRD2, GYPE, EEF1A2, GPI, GNPDA1

Caption: Huntington’s disease (HD). Preferential loss of indirect pathway spiny projection neurons (iSPNs) leads to relative overactivation of the direct pathway, leading to decreased inhibitory outflow from the basal ganglia (BG).
